One subsystem of Herrgård2008_MetabolicNetwork_Yeast (BioModels MODEL0072364382), a genome-scale metabolic model of Saccharomyces cerevisiae: 44 reactions.

1. 3-(4-hydroxyphenyl)pyruvate peroxisomal transport via proton symport
   3-(4-Hydroxyphenyl)pyruvate [cytoplasm] + H+ [cytoplasm] <=> 3-(4-Hydroxyphenyl)pyruvate [peroxisome] + H+ [peroxisome]

2. 4-hydroxy-2-oxoglutarate peroxisomal transport via diffusion
   4-Hydroxy-2-oxoglutarate [cytoplasm] <=> 4-Hydroxy-2-oxoglutarate [peroxisome]

3. acetylcarnitine transport out of peroxisome
   O-Acetylcarnitine [peroxisome] <=> O-Acetylcarnitine [cytoplasm]

4. carnitine-acetylcarnitine carrier, peroxisomal
   L-Carnitine [cytoplasm] + O-Acetylcarnitine [peroxisome] <=> O-Acetylcarnitine [cytoplasm] + L-Carnitine [peroxisome]

5. carnitine transport into peroxsiome
   L-Carnitine [cytoplasm] <=> L-Carnitine [peroxisome]

6. acetate transport, peroxisomal
   Acetate [cytoplasm] <=> Acetate [peroxisome]

7. AKG transporter, peroxisome
   2-Oxoglutarate [cytoplasm] <=> 2-Oxoglutarate [peroxisome]

8. aspartate-glutamate peroxisomal shuttle
   L-Aspartate [cytoplasm] + L-Glutamate [peroxisome] <=> L-Glutamate [cytoplasm] + L-Aspartate [peroxisome]

9. AMP/ATP transporter, peroxisomal
   ATP [cytoplasm] + AMP [peroxisome] + H+ [peroxisome] <=> AMP [cytoplasm] + H+ [cytoplasm] + ATP [peroxisome]

10. ADP/ATP transporter, peroxisomal
   ATP [cytoplasm] + ADP [peroxisome] + H+ [peroxisome] <=> ADP [cytoplasm] + H+ [cytoplasm] + ATP [peroxisome]

11. CO2 peroxisomal transport
   CO2 [cytoplasm] <=> CO2 [peroxisome]

12. cystathione peroxisomal transport
   L-Cystathionine [cytoplasm] <=> L-Cystathionine [peroxisome]

13. L-erythro-4-hydroxyglutamate peroxisomal transport via diffusion
   L-erythro-4-Hydroxyglutamate [cytoplasm] <=> L-erythro-4-Hydroxyglutamate [peroxisome]

14. fatty acid peroxisomal transport
   Decanoate (n-C10:0) [cytoplasm] <=> Decanoate (n-C10:0) [peroxisome]

15. fatty acid peroxisomal transport
   Dodecanoate (n-C12:0) [cytoplasm] <=> Dodecanoate (n-C12:0) [peroxisome]

16. fatty acid peroxisomal transport via ABC system
   Tetradecanoyl-CoA (n-C14:0CoA) [cytoplasm] + ATP [peroxisome] + H2O [peroxisome] <=> ADP [peroxisome] + H+ [peroxisome] + Phosphate [peroxisome] + Tetradecanoyl-CoA (n-C14:0CoA) [peroxisome]

17. fatty acid peroxisomal transport
   tetradecanoate (n-C14:0) [cytoplasm] <=> tetradecanoate (n-C14:0) [peroxisome]

18. fatty acid peroxisomal transport via ABC system
   Tetradecenoyl-CoA (n-C14:1CoA) [cytoplasm] + ATP [peroxisome] + H2O [peroxisome] <=> ADP [peroxisome] + H+ [peroxisome] + Phosphate [peroxisome] + Tetradecenoyl-CoA (n-C14:1CoA) [peroxisome]

19. fatty acid peroxisomal transport
   tetradecenoate (n-C14:1) [cytoplasm] <=> tetradecenoate (n-C14:1) [peroxisome]

20. fatty acyl-CoA peroxisomal transport via ABC system
   Palmitoyl-CoA (n-C16:0CoA) [cytoplasm] + ATP [peroxisome] + H2O [peroxisome] <=> ADP [peroxisome] + H+ [peroxisome] + Phosphate [peroxisome] + Palmitoyl-CoA (n-C16:0CoA) [peroxisome]

21. fatty acid peroxisomal transport
   Hexadecanoate (n-C16:0) [cytoplasm] <=> Hexadecanoate (n-C16:0) [peroxisome]

22. fatty acyl-CoA peroxisomal transport via ABC system
   Hexadecenoyl-CoA (n-C16:1CoA) [cytoplasm] + ATP [peroxisome] + H2O [peroxisome] <=> ADP [peroxisome] + H+ [peroxisome] + Hexadecenoyl-CoA (n-C16:1CoA) [peroxisome] + Phosphate [peroxisome]

23. fatty acid peroxisomal transport
   Hexadecenoate (n-C16:1) [cytoplasm] <=> Hexadecenoate (n-C16:1) [peroxisome]

24. fatty acyl-CoA transport via ABC system
   Stearoyl-CoA (n-C18:0CoA) [cytoplasm] + ATP [peroxisome] + H2O [peroxisome] <=> ADP [peroxisome] + H+ [peroxisome] + Phosphate [peroxisome] + Stearoyl-CoA (n-C18:0CoA) [peroxisome]

25. fatty acyl-CoA peroxisomal transport via ABC system
   Octadecenoyl-CoA (n-C18:1CoA) [cytoplasm] + ATP [peroxisome] + H2O [peroxisome] <=> ADP [peroxisome] + H+ [peroxisome] + Octadecenoyl-CoA (n-C18:1CoA) [peroxisome] + Phosphate [peroxisome]

26. fatty acyl-CoA peroxisomal transport via ABC system
   Octadecynoyl-CoA (n-C18:2CoA) [cytoplasm] + ATP [peroxisome] + H2O [peroxisome] <=> ADP [peroxisome] + H+ [peroxisome] + Octadecynoyl-CoA (n-C18:2CoA) [peroxisome] + Phosphate [peroxisome]

27. fatty acid peroxisomal transport
   tetracosanoate (n-C24:0) [cytoplasm] <=> tetracosanoate (n-C24:0) [peroxisome]

28. fatty acid peroxisomal transport
   hexacosanoate (n-C26:0) [cytoplasm] <=> hexacosanoate (n-C26:0) [peroxisome]

29. fatty acid peroxisomal transport
   octanoate (n-C8:0) [cytoplasm] <=> octanoate (n-C8:0) [peroxisome]

30. glyoxylate transport, peroxisomal
   Glyoxylate [cytoplasm] <=> Glyoxylate [peroxisome]

31. H2O transport, peroxisomal
   H2O [cytoplasm] <=> H2O [peroxisome]

32. Homocysteine peroxisomal transport via proton symport
   H+ [cytoplasm] + L-Homocysteine [cytoplasm] <=> H+ [peroxisome] + L-Homocysteine [peroxisome]

33. fatty acid intracellular transport
   Hexacosanoyl-CoA (n-C26:0CoA) [cytoplasm] <=> Hexacosanoyl-CoA (n-C26:0CoA) [peroxisome]

34. ammonia peroxisomal transport
   Ammonium [cytoplasm] <=> Ammonium [peroxisome]

35. NMN peroxisomal transport via proton symport
   H+ [cytoplasm] + NMN [cytoplasm] <=> H+ [peroxisome] + NMN [peroxisome]

36. phosphate peroxisomal transport via proton symport
   H+ [cytoplasm] + Phosphate [cytoplasm] <=> H+ [peroxisome] + Phosphate [peroxisome]

37. pyruvate peroxisomal transport via proton symport
   H+ [cytoplasm] + Pyruvate [cytoplasm] <=> H+ [peroxisome] + Pyruvate [peroxisome]

38. oxidized thioredoxin peroxisomal transport via diffusion
   Oxidized thioredoxin [cytoplasm] <=> Oxidized thioredoxin [peroxisome]

39. reduced thioredoxin peroxisomal transport via diffusion
   Reduced thioredoxin [cytoplasm] <=> Reduced thioredoxin [peroxisome]

40. fatty acid intracellular transport
   tetracosanoyl-CoA (n-C24:0CoA) [cytoplasm] <=> tetracosanoyl-CoA (n-C24:0CoA) [peroxisome]

41. tyrosine peroxisomal transport via proton symport
   H+ [cytoplasm] + L-Tyrosine [cytoplasm] <=> H+ [peroxisome] + L-Tyrosine [peroxisome]

42. citrate/malate antiport into peroxisome
   L-Malate [cytoplasm] + Citrate [peroxisome] <=> Citrate [cytoplasm] + L-Malate [peroxisome]

43. malate/oxaloacetate shuttle
   Oxaloacetate [cytoplasm] + L-Malate [peroxisome] <=> L-Malate [cytoplasm] + Oxaloacetate [peroxisome]

44. citrate/isocitrate antiport into peroxisome
   Citrate [cytoplasm] + Isocitrate [peroxisome] <=> Isocitrate [cytoplasm] + Citrate [peroxisome]

Subsystem: Transport, Peroxisomal